Organism: Mus musculus

Ligands in cell-cell communication lists:
Cd47 (Leukocyte surface antigen CD47): listed by ConnectomeDB2025; inferred from the human pair; PMID 15294972
Thpo (Thrombopoietin): listed by Cain 2020

Receptor: Sirpb1a